EC 2.1.1.145: trans-aconitate 3-methyltransferase (BRENDA)
Reaction: S-adenosyl-L-methionine + trans-aconitate = S-adenosyl-L-homocysteine + (E)-2-(methoxycarbonylmethyl)butenedioate
Class: Transferases > Transferring one-carbon groups > Methyltransferases
Synonyms: AGR110Wp, Tmt1 methyltransferase, trans-aconitate 3-methyltransferase, trans-aconitate methyltransferase

Cai, H.; Dumlao, D.; Katz, J.E.; Clarke, S. Identification of the gene and characterization of the activity of the trans-aconitate methyltransferase in Saccharomyces cerevisiae (2001), Biochemistry, 40, 13699-13709.
Organisms: Saccharomyces cerevisiae
Natural substrates and products: S-adenosyl-L-methionine + trans-aconitate -> S-adenosyl-L-homocysteine + (E)-2-(methoxycarbonylmethyl)butenedioate
Substrates and products: S-adenosyl-L-methionine + cis-aconitate -> S-adenosyl-L-homocysteine + (Z)-2-(methoxycarbonylmethyl)butenedioate; S-adenosyl-L-methionine + itaconate -> S-adenosyl-L-homocysteine + ?
KM: 0.66 mM for trans-aconitate; 44 mM for Itaconate; 74 mM for cis-aconitate
Localisation: cytosol

Cai, H.; Strouse, J.; Dumlao, D.; Jung, M.E.; Clarke, S. Distinct reactions catalyzed by bacterial and yeast trans-aconitate methyltransferase (2001), Biochemistry, 40, 2210-2219.
Organisms: Saccharomyces cerevisiae
Natural substrates and products: S-adenosyl-L-methionine + trans-aconitate -> S-adenosyl-L-homocysteine + (E)-2-(methoxycarbonylmethyl)butenedioate
Inhibitors (-): trans-aconitate (0.5-1 mM, when cis-aconitate is used as substrate)
Localisation: cytosol

Katz, J.E.; Dumlao, D.S.; Wasserman, J.I.; Lansdown, M.G.; Jung, M.E.; Faull, K.F.; Clarke, S. 3-Isopropylmalate is the major endogenous substrate of the Saccharomyces cerevisiae trans-aconitate methyltransferase (2004), Biochemistry, 43, 5976-5986.
Organisms: Saccharomyces cerevisiae
Natural substrates and products: the enzyme may work in two different pathways in two different ways: for detoxification in the citric acid cycle and for a possibly novel biosynthetic branch reaction of the leucine biosynthetic pathway
Substrates and products: no activity as substrate: 2-isopropylmalate; S-adenosyl-L-methionine + (2R,3R)/(2S,3S)-3-isopropylmalate -> S-adenosyl-L-homocysteine + ? (poor substrate); S-adenosyl-L-methionine + (2R,3S)-3-isopropylmalate -> S-adenosyl-L-homocysteine + ?; S-adenosyl-L-methionine + (2S,3R)-3-isopropylmalate -> S-adenosyl-L-homocysteine + ?; S-adenosyl-L-methionine + 2-(1-methylethylidine)succinate -> S-adenosyl-L-homocysteine + ?; S-adenosyl-L-methionine + 3-butylmalate -> S-adenosyl-L-homocysteine + ?; S-adenosyl-L-methionine + isopropylfumarate -> S-adenosyl-L-homocysteine + ? (poor substrate); S-adenosyl-L-methionine + isopropylmaleate -> S-adenosyl-L-homocysteine + ?; S-adenosyl-L-methionine + trans-aconitate -> S-adenosyl-L-homocysteine + (E)-2-(methoxycarbonylmethyl)butenedioate
KM: 0.019 mM for 2-(1-methylethylidine)succinate; 0.045 mM for 3-butylmalate; 0.053 mM for trans-aconitate; 0.127 mM for (2R,3S)-3-isopropylmalate; 0.323 mM for isopropylmaleate; 0.341 mM for (2S,3R)-3-isopropylmalate; 0.428 mM for (2R,3R)/(2S,3S)-3-isopropylmalate; 1.67 mM for isopropylfumarate
Names used: Tmt1 methyltransferase

Sugimoto, T.; Kato, T.; Park, E.Y. Functional analysis of cis-aconitate decarboxylase and trans-aconitate metabolism in riboflavin-producing filamentous Ashbya gossypii (2014), J. Biosci. Bioeng., 117, 563-568.
Organisms: Eremothecium gossypii
Protein: AGOS_AGR110W (Q74ZT8)
Natural substrates and products: S-adenosyl-L-methionine + trans-aconitate -> S-adenosyl-L-homocysteine + (E)-2-(methoxycarbonylmethyl)butenedioate
Expression: up-regulated (the transcription level of trans-aconitate 3-methyltransferase is enhanced by almost 3fold during riboflavin production comparing to that during its growth phase)
Names used: AGR110Wp; trans-aconitate 3-methyltransferase